Transcriptomic Analysis of Drug-Resistance Acinetobacter baumannii under the Stress Condition Caused by Litsea cubeba L. Essential Oil via RNA Sequencing
Transcriptomic Analysis of Drug-Resistance Acinetobacter baumannii under the Stress Condition Caused by Litsea cubeba L. Essential Oil via RNA Sequencing. Yunqiao Yang, et al. Genes (Basel). 2021 Jul;12(7):1003. PMC8307839, F8

Significantly enriched KEGG pathway “Synthesis and degradation of ketone bodies”; (from KEGG database, green rectangles represent proved Organism-specific gene product and green frames represent down-regulation and red frames represent up-regulation).
